Relations of Homo sapiens LINC02561 in Comparative Toxicogenomics Database, through Pathway Commons

LINC02561 is affected by Didecyldimethylammonium [PMID 32763356]; S-(1,2-dichlorovinyl)-L-cysteine [PMID 35811015]; lipopolysaccharide [PMID 35811015].